Pathway: L-threonine biosynthesis
Organism: Brucella melitensis biotype 1 (strain ATCC 23456 / CCUG 17765 / NCTC 10094 / 16M)

Class: Amino-acid biosynthesis

Sub-pathway: L-threonine from L-aspartate
Step 4 of 5: Homoserine kinase, gene thrB (BMEI1458), UniProt Q8YFR2, EC 2.7.1.39
  L-homoserine + ATP = O-phospho-L-homoserine + ADP + H(+) [RHEA:13985]
  Evidence for the pathway: by sequence model
